Relations of Homo sapiens N-methylphenylethanolaminium in HumanCyc, through Pathway Commons
The pairs below are inferred automatically from reactions and complexes. Any citations are for those, not for the pair itself.

N-methylphenylethanolaminium is produced from S-adenosyl-L-methionine zwitterion; phenylethanolaminium.